Streptonigrin
Homo sapiens, Comparative Toxicogenomics Database, MeSH D013308

Interactions in context:
- [Dicumarol results in decreased activity of NQO1 protein] which results in decreased susceptibility to Streptonigrin (PMID 15655414)
- [Dimethyl Fumarate results in increased activity of NQO1 protein] which results in increased susceptibility to Streptonigrin (PMID 15655414)
- NQO1 protein results in increased susceptibility to Streptonigrin (PMID 10368308, 8615901)

Effects on cell and tissue processes:
- Deferoxamine inhibits the reaction [Streptonigrin results in increased DNA catabolic process], in Colon, Cell Line, Tumor (PMID 8615901)
- NQO1 protein affects the reaction [Streptonigrin results in increased DNA catabolic process], in Colon, Cell Line, Tumor (PMID 8615901)
- Streptonigrin results in increased DNA catabolic process, in Colon, Cell Line, Tumor (PMID 8615901)
